PreQ1 regulon
Bacillus subtilis subsp. subtilis str. 168, RegPrecise 3

Biological process: Queuosine biosynthesis
Effector: Pre-queuosine1
Regulator family: RF00522
Regulog: PreQ1 - Bacillales
Regulator type: RNA regulatory element
Size: 4 genes in 1 operons
Method: comparative genomics reconstruction; positions are relative to the first gene's start codon

Regulated operons:
Operon queC-queD-queE-queF
  Element: CGGGAGAGGTTCTAG... at -173 (score 44)
  queC (BSU13720): Queuosine Biosynthesis QueC ATPase
  queD (BSU13730): Queuosine biosynthesis QueD, PTPS-I
  queE (BSU13740): Queuosine Biosynthesis QueE Radical SAM
  queF (BSU13750): NADPH dependent preQ0 reductase
